(4-coumaroyl)acetyl-CoA (cpd40286) in ModelSEED biochemistry

formula C32H40N7O19P3S, charge -4; SMILES CC(C)(COP(=O)([O-])OP(=O)([O-])OC[C@H]1O[C@@H](n2cnc3c(N)ncnc32)[C@H](O)[C@@H]1OP(=O)([O-])[O-])[C@@H](O)C(=O)NCCC(=O)NCCSC(=O)CC(=O)C=Cc1ccc(O)cc1; InChIKey FZWJGTSJBJBNKS-GRBGHKMPSA-J

Synonyms: (4-coumaroyl)acetyl-coenzyme A(4-); 3'-phosphonatoadenosine 5'-{3-[(3R)-3-hydroxy-4-({3-[(2-{[5-(4-hydroxyphenyl)-3-oxopent-4-enoyl]sulfanyl}ethyl)amino]-3-oxopropyl}amino)-2,2-dimethyl-4-oxobutyl] diphosphate}

ChEBI 71211

Formed in:
- H+ + Malonyl-CoA + 4-coumaroyl-CoA <=> CoA + CO2 + (4-coumaroyl)acetyl-CoA (rxn50345)
Consumed in:
- H2O + 4-coumaroyl-CoA + (4-coumaroyl)acetyl-CoA => 2 CoA + CO2 + Bisdemethoxycurcumin (rxn50346)